Zimlovisertib (USAN)
KEGG drug D12167

[Properties]
  Formula: C18H20FN3O4
  Exact mass: 361.1438
  Mol weight: 361.37

[Efficacy]
  Anti-inflammatory, Interleukin receptor associated kinase inhibitor

[Targets]
  IRAK4

[Pathways of the targets]
  NF-kappa B signaling pathway (hsa04064)
  Toll-like receptor signaling pathway (hsa04620)
  NOD-like receptor signaling pathway (hsa04621)

[Classification]
  Target-based classification of drugs > Protein kinases > Serine/threonine kinases > TKL group > IRAK4

[Comment]
  Treatment of systemic lupus erythematosis (SLE), rheumatoid arthritis, COVID-19 associated pneumonia and acute respiratory distress syndrome (ARDS), hidradenitis suppurativa, and other conditions

[Cross-references]
  CAS: 1817626-54-2
  PubChem: 497620580
  PDB-CCD: 8CG[PDBj]
